Data on one enzyme class from the literature (BRENDA) (part 5 of 6)
Reaction: pyruvate + L-aspartate-4-semialdehyde = (2S,4S)-4-hydroxy-2,3,4,5-tetrahydrodipicolinate + H2O

Skovpen, Y.V.; Palmer, D.R. Dihydrodipicolinate synthase from Campylobacter jejuni: kinetic mechanism of cooperative allosteric inhibition and inhibitor-induced substrate cooperativity (2013), Biochemistry, 52, 5454-5462.
Organisms: Campylobacter jejuni
Reaction and mechanism: pyruvate + L-aspartate-4-semialdehyde = (2S,4S)-4-hydroxy-2,3,4,5-tetrahydrodipicolinate + H2O (ping-pong kinetic reaction mechanism)
Natural substrates and products: (S)-aspartate-4-semialdehyde + pyruvate -> (2S,4S)-4-hydroxy-2,3,4,5-tetrahydrodipicolinic acid + H2O
Substrates and products: (S)-aspartate-4-semialdehyde + pyruvate -> (2S,4S)-4-hydroxy-2,3,4,5-tetrahydrodipicolinic acid + H2O ((S)-aspartate-4-semialdehyde binds cooperatively in the presence of (S)-lysine with an average cooperativity coefficient n = 1.3, and the cooperativity of binding increases at near-KM concentrations of pyruvate with an average cooperativity coefficient n = 1.0)
Inhibitors (-): (S)-lysine (feedback inhibition, the tetrameric enzyme has two allosteric sites, each of which binds two molecules of lysine. Lysine binds highly cooperatively, and primarily to the F form of the enzyme during the ping-pong mechanism. (S)-Lysine is an uncompetitive partial inhibitor with respect to its first substrate, pyruvate, and a mixed partial inhibitor with respect to its second substrate, (S)-aspartate-4-semialdehyde)
Ki: (S)-lysine allosteric inhibition kinetics and mechanism, overview
IC50: 0.065 mM for (S)-lysine (pH and temperature not specified in the publication)
KM: kinetic modeling; 2.83 mM for pyruvate (pH and temperature not specified in the publication)
Subunits: homotetramer
Cloning: gene dapA, expression of His-tagged enzyme in Escherichia coli strain XL1-Blue
Purification: recombinant His-tagged enzyme from Escherichia coli strain XL1-Blue by nickel affinity chromatography

Boughton, B.A.; Hor, L.; Gerrard, J.A.; Hutton, C.A. 1,3-Phenylene bis(ketoacid) derivatives as inhibitors of Escherichia coli dihydrodipicolinate synthase (2012), Bioorg. Med. Chem., 20, 2419-2426.
Organisms: Escherichia coli
Natural substrates and products: (S)-aspartate-4-semialdehyde + pyruvate -> (2S,4S)-4-hydroxy-2,3,4,5-tetrahydrodipicolinic acid + H2O (the enzyme-catalyzed reaction is initiated by condensation of pyruvate with an active site Lys161 forming a Schiff base. Subsequent tautomerization to the enamine and aldol-type reaction with (S)-aspartate-4-semialdehyde then generates an acyclic enzyme-bound intermediate. Transimination of the acyclic intermediate yields the cyclic alcohol (4S)-4-hydroxy-2,3,4,5-tetrahydro-(2S)-dipicolinic acid, with simultaneous release of the active site lysine residue)
Substrates and products: (S)-aspartate-4-semialdehyde + pyruvate -> (2S,4S)-4-hydroxy-2,3,4,5-tetrahydrodipicolinic acid + H2O
Inhibitors (-): 2,2'-(2-hydroxy-1,3-phenylene)bis(2-oxoacetic acid) (slow-tight inhibition); 2,2'-benzene-1,3-diylbis(oxoacetic acid) (slow inhibition); dimethyl-(2E,2'E)-2,2'-benzene-1,3-diylbis[(hydroxyimino)ethanoate] (slow inhibition); dimethyl-2,2'-(2-hydroxy-1,3-phenylene)bis(2-oxoacetate) (slow-tight inhibition); 1,3-phenylene bis(ketoacid) derivatives as enzyme inhibitors, overview. Ketoacid derivatives act as slow and slow-tight binding inhibitors with either an encounter complex or a condensation product for the slow and slow-tight binding inhibitors, respectively, modeling, overview. No or poor inhibition by dimethyl 2,2'-benzene-1,3-diylbis(oxoacetate), (2E,2'E)-2,2'-benzene-1,3-diylbis[(hydroxyimino)ethanoic acid], and dimethyl-2,2'-(2-methoxy-1,3-phenylene)bis(2-oxoacetate)
Ki: 0.04 mM for dimethyl-2,2'-(2-hydroxy-1,3-phenylene)bis(2-oxoacetate) (pH 8.0, 30°C); 0.29 mM for 2,2'-(2-hydroxy-1,3-phenylene)bis(2-oxoacetic acid) (pH 8.0, 30°C); 0.33 mM for dimethyl-(2E,2'E)-2,2'-benzene-1,3-diylbis[(hydroxyimino)ethanoate] (pH 8.0, 30°C); 2.96 mM for 2,2'-benzene-1,3-diylbis(oxoacetic acid) (pH 8.0, 30°C)
Function: metabolism (dihydrodipicolinate synthase is a key enzyme in the lysine biosynthesis pathway that catalyzes the condensation of pyruvate and aspartate semi-aldehyde)
pH optimum: 8 (assay at)
Temperature optimum: 30 °C (assay at)

Sridharan, U.; Ebihara, A.; Kuramitsu, S.; Yokoyama, S.; Kumarevel, T.; Ponnuraj, K. Crystal structure and in silico studies of dihydrodipicolinate synthase (DHDPS) from Aquifex aeolicus (2014), Extremophiles, 18, 973-985.
Organisms: Aquifex aeolicus
Reaction and mechanism: pyruvate + L-aspartate-4-semialdehyde = (2S,4S)-4-hydroxy-2,3,4,5-tetrahydrodipicolinate + H2O (reaction steps, overview)
Natural substrates and products: (S)-aspartate-4-semialdehyde + pyruvate -> (2S,4S)-4-hydroxy-2,3,4,5-tetrahydrodipicolinic acid + H2O
Inhibitors (-): (S)-lysine (feedback inhibitor, docking study with enzyme crystals)
Function: metabolism (the enzyme catalyses the first committed step in the lysine biosynthesis pathway, the condensation of pyruvate and (S)-aspartate semialdehyde to form (4S)-4-hydroxy-2,3,4,5-tetrahydro-(2S)-dipicolinic acid); the enzyme has unique disulfide linkage which is critical for the stability of the enzyme tetramer, but is not conserved in homologous enzymes, molecular dynamics simulation of the native structure of the enzyme tetramer and dimeric units containing complexes of enzyme-pyruvate or enzyme-lysine, enzyme structure comparisons and ligand docking analysis, overview; physiological function (the enzyme catalyzes a rate-limiting step in the (S)-lysine biosynthetic pathway, which is regulated by a feedback mechanism through lysine)
Variants: C139A (site-directed in silico mutation)
Subunits: tetramer (the overall quaternary structure of the enzyme consists of four crystallographically independent molecules (A, C, D, and E) forming dimer of dimers. The monomer exhibits a TIM barrel fold and comprises of 11 alpha helices built by 146 amino acids out of which the first 8 helices form the TIM barrel domain and remaining three helices present in the C-terminal. The monomer also has 10 beta strands composed of 42 amino acids. The enzyme molecule has two types of dimer interfaces, weak-dimer interface and tight-dimer interfaces, structure model, overview)
Thermal stability: 90 °C (the enzyme is stable up to, high-temperature molecular dynamics simulation of the wild-type and mutant enzymes)
Stability: molecular dynamics simulation to analyze the stability of the enzyme
Crystal structure: purified recombinant enzyme, sitting drop vapour diffusion method, mixing of 0.001 ml of 21.8 mg/ml protein in 20 mM Tris-HCl at pH 8.0 and 0.2 M NaCl, with 0.001 ml of reservoir solution containing 4 M sodium phosphate, 0.1 M imidazole, and 0.2 M NaCl at pH 8.0, 18°C, 1 week, X-ray diffraction structure determination and analysis at 1.90 A resolution, molecular replacement
Cloning: gene dapA or Aq_1143, sequence comparisons, recombinant enzyme expression in Escherichia coli strain BL21-CodonPlus (DE3)-RIL
Purification: recombinant enzyme from Escherichia coli strain BL21-CodonPlus (DE3)-RIL by two different steps of anion exchange chromatography, dialysis, hydroxyapatite chromatography, another step of anion exchange chromatography, and gel filtration, to homogeneity
Application: drug development (the enzyme is an attractive target for rational antibiotic and herbicide design); synthesis (the enzyme can be commercially exploited for high-yield production of (S)-lysine)

Erzeel, E.; Van Bochaute, P.; Thu, T.T.; Angenon, G. Medicago truncatula dihydrodipicolinate synthase (DHDPS) enzymes display novel regulatory properties (2013), Plant Mol. Biol., 81, 401-415.
Organisms: Medicago truncatula, Medicago truncatula Jemalong 2HA
Natural substrates and products: pyruvate + L-aspartate-4-semialdehyde -> (2S,4S)-4-hydroxy-2,3,4,5-tetrahydrodipicolinate + H2O [Medicago truncatula, Medicago truncatula Jemalong 2HA]
Substrates and products: isozyme MtDHDPS1, followed by isozyme MtDHDPS4, exhibits the highest activity, while activity of isozyme MtDHDPS2 and especially of isozyme MtDHDPS3 is low [Medicago truncatula, Medicago truncatula Jemalong 2HA]
Inhibitors (-): L-lysine (feedback inhibition) [Medicago truncatula]
Function: metabolism (lysine biosynthesis in plants is tightly regulated by feedback inhibition of the end product on dihydrodipicolinate synthase, the first enzyme of the lysine-specific branch) [Medicago truncatula]
Source tissue: leaf [Medicago truncatula]; organ-specific isozyme expression [Medicago truncatula]; root (isozyme MtDHDPS2 shows highest expression in roots) [Medicago truncatula]; seed (isozymes MtDHDPS1, MtDHDPS3, and MtDHDPS4 shows highest expression in mature seeds) [Medicago truncatula]
Temperature optimum: 37 °C (assay at) [Medicago truncatula]
Cloning: isozymes MtDHDPS, MtDHDPS2, MtDHDPS3, and MtDHDPS4, phylogenetic analysis, quantitative RT-PCR expression analysis, the different isogenes are transcriptionally regulated in an organ-specific manner, subcloning in Escherichia coli strain DH5alpha, expression of His6-tagged enzyme in Escherichia coli strain BL21(DE3), coexpresion of His-tagged isozyme MtDHDPS3 with N-terminally FLAG-tagged enzyme AtDHDPS2 from Arabidopsis thliana in Escherichia coli strain BL21(DE3), expression of isozyme MtDHDPS3 in transgenic Arabidopsis thaliana plants under the control of a constitutive 35S promoter via Agrobacterium tumefaciens transfection resulting in an inhibition of enzyme activity [Medicago truncatula]
Purification: recombinant His-tagged isozymes from Escherichia coli strain BL21(DE3) by nickel affinity chromatography [Medicago truncatula]

Atkinson, S.C.; Dogovski, C.; Downton, M.T.; Czabotar, P.E.; Dobson, R.C.; Gerrard, J.A.; Wagner, J.; Perugini, M.A. Structural, kinetic and computational investigation of Vitis vinifera DHDPS reveals new insight into the mechanism of lysine-mediated allosteric inhibition (2013), Plant Mol. Biol., 81, 431-446.
Organisms: Vitis vinifera
Reaction and mechanism: pyruvate + L-aspartate-4-semialdehyde = (2S,4S)-4-hydroxy-2,3,4,5-tetrahydrodipicolinate + H2O (the reaction proceeds via a ping-pong kinetic mechanism in which pyruvate binds and forms a Schiff base to an active-site lysine residue (Lys184 in Vitis vinifera enzyme). L-aspartate-4-semialdehyde then reacts with the resultant enamine and following cyclization forms the product (2S,4S)-4-hydroxy-2,3,4,5-tetrahydrodipicolinate)
Natural substrates and products: pyruvate + L-aspartate-4-semialdehyde -> (2S,4S)-4-hydroxy-2,3,4,5-tetrahydrodipicolinate + H2O
Substrates and products: coupled assay with dihydrodipicolinate reductase
Inhibitors (-): L-lysine (feedback inhibition, binding of lysine to the allosteric cleft of the enzyme, cooperative binding, structural mechanism for allosteric inhibition, overview. With respect to L-aspartate-4-semialdehyde, lysine is a noncompetitive inhibitor)
Ki: kinetic and thermodynamics of allosteric inhibitin by lysine, overview; 0.049 mM for L-lysine (versus L-aspartate-4-semialdehyde, pH 8.0, 30°C, recombinant enzyme)
KM: Michaelis-Menten kinetics
Function: metabolism (lysine biosynthesis in plants is tightly regulated by feedback inhibition of the end product on dihydrodipicolinate synthase, the first enzyme of the lysine-specific branch)
Subunits: homotetramer (homotetramer of four identical (beta/alpha)8-barrel monomers, a dimer of tight dimers, with two tight-dimers binding in a head-to-head manner, with the active site situated near the center of the barrel, molecular dynamics simulations)
pH optimum: 8 (assay at)
Temperature optimum: 30 °C (assay at)
Crystal structure: purified recombinant His-tagged enzyme, hanging drop vapor diffusion method, mixing of 0.002 ml of protein in 20 mM pyruvate and 20 mM lysine, with 0.002 ml of reservoir solution containing 0.1 M MES, pH 6.5, 6% v/v PEG 20000, X-ray diffraction structure determination and analysis at 2.40 A resolution
Cloning: gene dapA, expression of His-tagged enzyme in Escherichia coli strain BL21(DE3)
Purification: recombinant His-tagged enzyme from Escherichia coli strain BL21(DE3) by metal affinity chromatography

Reboul, C.F.; Porebski, B.T.; Griffin, M.D.; Dobson, R.C.; Perugini, M.A.; Gerrard, J.A.; Buckle, A.M. Structural and dynamic requirements for optimal activity of the essential bacterial enzyme dihydrodipicolinate synthase (2012), PLoS Comput. Biol., 8, e1002537.
Organisms: Escherichia coli, Staphylococcus aureus
Function: optimal activity is achieved by minimizing the inherent dimer flexibility using buttressing two dimers together in the case of the Escherichia coli tetrameric enzyme, active site structure simulations, overview [Escherichia coli]; optimal activity is achieved by minimizing the inherent dimer flexibility using strengthening and extending the dimer interface in the dimeric Staphylococcus aurus MRSA strain enzyme, active site structure simulations, overview [Staphylococcus aureus]
Subunits: dimer [Staphylococcus aureus]; flexibility and its relationship to quaternary structure and function from molecular dynamic simulations of native tetrameric and mutant dimeric enzyme forms, it shows that the mutant dimeric enzyme form displays high flexibility, resulting in monomer reorientation within the dimer and increased flexibility at the tight-dimer interface, whereas the enzyme tetramer is relatively rigid. The enzyme dimer exhibits disorder within its active site with deformation of critical catalytic residues and removal of key hydrogen bonds that render it inactive [Escherichia coli]; flexibility and its relationship to quaternary structure and function from molecular dynamic simulations show that the native dimeric enzyme form from a methicillin-resistant strain displays high flexibility, resulting in monomer reorientation within the dimer and increased flexibility at the tight-dimer interface and maintains its catalytic geometry and is thus fully functional [Staphylococcus aureus]; tetramer (dimer of dimers) [Escherichia coli]

Boughton, B.; Dobson, R.; Hutton, C. The crystal structure of dihydrodipicolinate synthase from Escherichia coli with bound pyruvate and succinic acid semialdehyde: unambiguous resolution of the stereochemistry of the condensation product (2012), Proteins, 80, 2117-2122.
Organisms: Escherichia coli
Reaction and mechanism: pyruvate + L-aspartate-4-semialdehyde = (2S,4S)-4-hydroxy-2,3,4,5-tetrahydrodipicolinate + H2O (the enzyme-catalyzed reaction is initiated by condensation of pyruvate with an active site lysine residue (Lys161 in Escherichia coli DHDPS) forming a Schiff base, ping-pong kinetic reaction mechanism via enamine intermediate, overview)
Natural substrates and products: (S)-aspartate-4-semialdehyde + pyruvate -> (2S,4S)-4-hydroxy-2,3,4,5-tetrahydrodipicolinic acid + H2O
Function: metabolism (the enzyme catalyses the first committed step in the lysine biosynthesis pathway, the condensation of pyruvate and (S)-aspartate semialdehyde to form (4S)-4-hydroxy-2,3,4,5-tetrahydro-(2S)-dipicolinic acid); the catalytic site of DHDPS is situated at the C-terminal end of the TIM barrel where the pyruvate-binding residue, Lys161, lies in a solvent-accessible cleft with Arg138 capping the binding site. One-half of the active site is blocked by binding interactions of another monomer
Subunits: homotetramer (the enzyme shows the typical homotetrameric form exhibited by bacterial DHDPS enzymes, present as a dimer of tight dimers. Each monomer consists of an N-terminal domain (residues 1-224) showing a parallel (beta/alpha)8-barrel (TIM barrel) motif. The smaller C-terminal domain, residues 224-292, is comprised of three alpha-helices)
Crystal structure: purified enzyme in complex with pyruvate and substrate analogue succinic acid semialdehyde, hanging drop vapor diffusion method, mixing of 0.003 ml of 8 mg/mL protein in 20 mM Tris-HCl, pH 8.0, with 0.0012 ml of precipitant solution containing 1.8 M K2HPO4, pH 10, and 0.0006 ml of N-octyl-beta-R-glucopyranoside 6% w/v, 4°C, 3-4 days, soaking in cryoprotectant solution containing 1.8 M K2HPO4, pH 10, glycerol 20% v/v, and 120 mM succinic acid semialdehyde and 40 mM pyruvate, X-ray diffraction structure determination and analysis at 2.3 A resolution
Cloning: recombinant enzyme expression in Escherichia coli strain XL-1 Blue using plasmid pJG001
Purification: recombinant enzyme 5.7fold from Escherichia coli strain XL-1 Blue
Application: drug development (the enzyme is an attractive target for the design and synthesis of herbicides and antibiotics)

Atkinson, S.; Hor, L.; Dogovski, C.; Dobson, R.; Perugini, M. Identification of the bona fide DHDPS from a common plant pathogen (2014), Proteins, 82, 1869-1883.
Organisms: Agrobacterium tumefaciens, Agrobacterium tumefaciens C58 / ATCC 33970
Natural substrates and products: (S)-aspartate-4-semialdehyde + pyruvate -> (2S,4S)-4-hydroxy-2,3,4,5-tetrahydrodipicolinic acid + H2O [Agrobacterium tumefaciens, Agrobacterium tumefaciens C58 / ATCC 33970]
Substrates and products: (S)-aspartate-4-semialdehyde + pyruvate -> (2S,4S)-4-hydroxy-2,3,4,5-tetrahydrodipicolinic acid + H2O (bi-bi ping-pong substrate model) [Agrobacterium tumefaciens, Agrobacterium tumefaciens C58 / ATCC 33970]
Inhibitors (-): (S)-aspartate-4-semialdehyde (substrate inhibition) [Agrobacterium tumefaciens]; (S)-lysine (allosteric feedback inhibition; allosteric feedback inhibition; allosteric feedback inhibition; allosteric feedback inhibition; allosteric feedback inhibition; allosteric feedback inhibition; allosteric feedback inhibition, allosteric site modeling; allosteric feedback inhibition, allosteric site modeling; allosteric feedback inhibition, allosteric site modeling; allosteric feedback inhibition, allosteric site modeling) [Agrobacterium tumefaciens]; pyruvate (substrate inhibition) [Agrobacterium tumefaciens]
Ki: 0.15 mM for (S)-aspartate-4-semialdehyde (pH and temperature not specified in the publication) [Agrobacterium tumefaciens]; 0.19-0.57 mM for pyruvate (pH and temperature not specified in the publication) [Agrobacterium tumefaciens]
KM: 0.16-0.32 mM for (S)-aspartate-4-semialdehyde (pH and temperature not specified in the publication) [Agrobacterium tumefaciens]; 0.31-0.44 mM for pyruvate (pH and temperature not specified in the publication) [Agrobacterium tumefaciens]
Function: metabolism (the enzyme catalyses the first committed step in the lysine biosynthesis pathway, the condensation of pyruvate and (S)-aspartate semialdehyde to form (2S,4S)-4-hydroxy-2,3,4,5-tetrahydrodipicolinic acid) [Agrobacterium tumefaciens]; the catalytic triad, consisting of Tyr133, Thr44, and Tyr107, acts as a proton relay to transfer protons to and from the active site via a water-filled channel leading to bulk solvent [Agrobacterium tumefaciens]
Subunits: homotetramer (the enzyme adopts the canonical homotetrameric structure in both solution and the crystal state) [Agrobacterium tumefaciens]
Crystal structure: crystal structure analysis, PDB ID 2HMC, structure comparisons [Agrobacterium tumefaciens]; crystal structure analysis, PDB ID 2R8Wm, structure comparisons [Agrobacterium tumefaciens]; crystal structure analysis, PDB ID 3B4U, structure comparisons [Agrobacterium tumefaciens]; crystal structure analysis, PDB IDs 4I7U, 4I7V, and 4I7W, resolution at 1.42-1.69 A, structure comparisons [Agrobacterium tumefaciens]
Cloning: gene dapA1, sequence comparisons, expression of the His-tagged enzyme isozyme in Escherichia coli strain BL21(DE3) [Agrobacterium tumefaciens]; gene dapA10, sequence comparisons, expression of the His-tagged enzyme isozyme in Escherichia coli strain BL21(DE3) [Agrobacterium tumefaciens]; gene dapA2, sequence comparisons, expression of the His-tagged isozyme in Escherichia coli strain BL21(DE3) [Agrobacterium tumefaciens]; gene dapA3, sequence comparisons, expression of the His-tagged enzyme isozyme in Escherichia coli strain BL21(DE3) [Agrobacterium tumefaciens]; gene dapA4, sequence comparisons, expression of the His-tagged enzyme isozyme in Escherichia coli strain BL21(DE3) [Agrobacterium tumefaciens]; gene dapA5, sequence comparisons, expression of the His-tagged enzyme isozyme in Escherichia coli strain BL21(DE3) [Agrobacterium tumefaciens]; gene dapA6, sequence comparisons, expression of the His-tagged enzyme isozyme in Escherichia coli strain BL21(DE3) [Agrobacterium tumefaciens]; gene dapA7, sequence comparisons, expression of the His-tagged enzyme isozyme in Escherichia coli strain BL21(DE3) [Agrobacterium tumefaciens]; gene dapA8, sequence comparisons, expression of the His-tagged enzyme isozyme in Escherichia coli strain BL21(DE3) [Agrobacterium tumefaciens]; gene dapA9, sequence comparisons, expression of the His-tagged enzyme isozyme in Escherichia coli strain BL21(DE3) [Agrobacterium tumefaciens]
Purification: recombinant His-tagged isozyme from Escherichia coli strain BL21(DE3) by metal affinity chromatography [Agrobacterium tumefaciens]
Application: drug development (the enzyme is a bona fide drug target for treatment of the Crown Gall disease on crops caused by Agrobacterium tumefaciens, rational design of pesticide agents) [Agrobacterium tumefaciens]

Shrivastava, P.; Navratna, V.; Silla, Y.; Dewangan, R.P.; Pramanik, A.; Chaudhary, S.; Rayasam, G.; Kumar, A.; Gopal, B.; Ramachandran, S. Inhibition of Mycobacterium tuberculosis dihydrodipicolinate synthase by alpha-ketopimelic acid and its other structural analogues (2016), Sci. Rep., 6, 30827 .
Organisms: Mycobacterium tuberculosis, Mycobacterium tuberculosis H37Rv
Substrates and products: pyruvate + L-aspartate-4-semialdehyde -> (2S,4S)-4-hydroxy-2,3,4,5-tetrahydrodipicolinate + H2O [Mycobacterium tuberculosis, Mycobacterium tuberculosis H37Rv]
Inhibitors (-): 2-(4-carbamoylphenyl)-2-oxoacetic acid (maximal inhibition of 15% (highest inhibition achieved relative to that in absence of inhibitor by varying the concentration of the inhibitor at a given concentration of other substrates pyruvate 0.5 mM and 0.4 mM L-aspartate-4-semialdehyde), in a coupled assay with recombinant dihydrodipicolinate reductase) [Mycobacterium tuberculosis]; 2-hydroxyheptanediamide (maximal inhibition of 21% (highest inhibition achieved relative to that in absence of inhibitor by varying the concentration of the inhibitor at a given concentration of other substrates pyruvate 0.5 mM and 0.4 mM L-aspartate-4-semialdehyde), in a coupled assay with recombinant dihydrodipicolinate reductase) [Mycobacterium tuberculosis]; 2-hydroxyheptanedioic acid (maximal inhibition of 74% (highest inhibition achieved relative to that in absence of inhibitor by varying the concentration of the inhibitor at a given concentration of other substrates pyruvate 0.5 mM and 0.4 mM L-aspartate-4-semialdehyde), in a coupled assay with recombinant dihydrodipicolinate reductase) [Mycobacterium tuberculosis]; 2-oxohexanedioic acid (maximal inhibition of 40% (highest inhibition achieved relative to that in absence of inhibitor by varying the concentration of the inhibitor at a given concentration of other substrates pyruvate 0.5 mM and 0.4 mM L-aspartate-4-semialdehyde), in a coupled assay with recombinant dihydrodipicolinate reductase) [Mycobacterium tuberculosis]; 2-oxopentanedioic acid (maximal inhibition of 15% (highest inhibition achieved relative to that in absence of inhibitor by varying the concentration of the inhibitor at a given concentration of other substrates pyruvate 0.5 mM and 0.4 mM L-aspartate-4-semialdehyde), in a coupled assay with recombinant dihydrodipicolinate reductase) [Mycobacterium tuberculosis]; 2-oxopimelate (maximal inhibition of 88% (highest inhibition achieved relative to that in absence of inhibitor by varying the concentration of the inhibitor at a given concentration of other substrates pyruvate 0.5 mM and 0.4 mM L-aspartate-4-semialdehyde), in a coupled assay with recombinant dihydrodipicolinate reductase. This assay is able to measure DapA enzyme kinetics if the dihydrodipicolinate reductase DapB is present in excess, because under these conditions DapA becomes rate limiting) [Mycobacterium tuberculosis]; 2-phenoxyacetic acid (maximal inhibition of 4% (highest inhibition achieved relative to that in absence of inhibitor by varying the concentration of the inhibitor at a given concentration of other substrates pyruvate 0.5 mM and 0.4 mM L-aspartate-4-semialdehyde), in a coupled assay with recombinant dihydrodipicolinate reductase) [Mycobacterium tuberculosis]; 4-((2-amino-2-oxoethyl)sulfonyl) butanoic acid (maximal inhibition of 29% (highest inhibition achieved relative to that in absence of inhibitor by varying the concentration of the inhibitor at a given concentration of other substrates pyruvate 0.5 mM and 0.4 mM L-aspartate-4-semialdehyde), in a coupled assay with recombinant dihydrodipicolinate reductase) [Mycobacterium tuberculosis]; 4-((2-amino-2-oxoethyl)thio)butanoic acid (maximal inhibition of 15% (highest inhibition achieved relative to that in absence of inhibitor by varying the concentration of the inhibitor at a given concentration of other substrates pyruvate 0.5 mM and 0.4 mM L-aspartate-4-semialdehyde), in a coupled assay with recombinant dihydrodipicolinate reductase) [Mycobacterium tuberculosis]; 4-(2,4,5-trioxoimidazolidin-1-yl)butanoic acid (maximal inhibition of 21% (highest inhibition achieved relative to that in absence of inhibitor by varying the concentration of the inhibitor at a given concentration of other substrates pyruvate 0.5 mM and 0.4 mM L-aspartate-4-semialdehyde), in a coupled assay with recombinant dihydrodipicolinate reductase) [Mycobacterium tuberculosis]; 4-amino benzoic acid (maximal inhibition of 8% (highest inhibition achieved relative to that in absence of inhibitor by varying the concentration of the inhibitor at a given concentration of other substrates pyruvate 0.5 mM and 0.4 mM L-aspartate-4-semialdehyde), in a coupled assay with recombinant dihydrodipicolinate reductase) [Mycobacterium tuberculosis]
Inhibitors (-): 4-amino-2-hydroxybenzoic acid (maximal inhibition of 4% (highest inhibition achieved relative to that in absence of inhibitor by varying the concentration of the inhibitor at a given concentration of other substrates pyruvate 0.5 mM and 0.4 mM L-aspartate-4-semialdehyde), in a coupled assay with recombinant dihydrodipicolinate reductase) [Mycobacterium tuberculosis]; 4-[amino(oxo)acetyl]benzoic acid (maximal inhibition of 34% (highest inhibition achieved relative to that in absence of inhibitor by varying the concentration of the inhibitor at a given concentration of other substrates pyruvate 0.5 mM and 0.4 mM L-aspartate-4-semialdehyde), in a coupled assay with recombinant dihydrodipicolinate reductase) [Mycobacterium tuberculosis]; 4-[carboxy(hydroxy)methyl]benzoic acid (maximal inhibition of 35% (highest inhibition achieved relative to that in absence of inhibitor by varying the concentration of the inhibitor at a given concentration of other substrates pyruvate 0.5 mM and 0.4 mM L-aspartate-4-semialdehyde), in a coupled assay with recombinant dihydrodipicolinate reductase) [Mycobacterium tuberculosis]; 4-[methyl(oxalo)amino]butanoic acid (maximal inhibition of 39% (highest inhibition achieved relative to that in absence of inhibitor by varying the concentration of the inhibitor at a given concentration of other substrates pyruvate 0.5 mM and 0.4 mM L-aspartate-4-semialdehyde), in a coupled assay with recombinant dihydrodipicolinate reductase) [Mycobacterium tuberculosis]; 5-(carbamoylamino)-5-oxopentanoic acid (maximal inhibition of 40% (highest inhibition achieved relative to that in absence of inhibitor by varying the concentration of the inhibitor at a given concentration of other substrates pyruvate 0.5 mM and 0.4 mM L-aspartate-4-semialdehyde), in a coupled assay with recombinant dihydrodipicolinate reductase) [Mycobacterium tuberculosis]; 5-(carbamoylthio)pentanoic acid (maximal inhibition of 65% (highest inhibition achieved relative to that in absence of inhibitor by varying the concentration of the inhibitor at a given concentration of other substrates pyruvate 0.5 mM and 0.4 mM L-aspartate-4-semialdehyde), in a coupled assay with recombinant dihydrodipicolinate reductase) [Mycobacterium tuberculosis]; 5-butylpyridine-2-carboxylic acid (maximal inhibition of 5% (highest inhibition achieved relative to that in absence of inhibitor by varying the concentration of the inhibitor at a given concentration of other substrates pyruvate 0.5 mM and 0.4 mM L-aspartate-4-semialdehyde), in a coupled assay with recombinant dihydrodipicolinate reductase) [Mycobacterium tuberculosis]; 7-ethoxy-6,7-dioxoheptanoic acid (maximal inhibition of 35% (highest inhibition achieved relative to that in absence of inhibitor by varying the concentration of the inhibitor at a given concentration of other substrates pyruvate 0.5 mM and 0.4 mM L-aspartate-4-semialdehyde), in a coupled assay with recombinant dihydrodipicolinate reductase) [Mycobacterium tuberculosis]; benzoic acid (maximal inhibition of 2% (highest inhibition achieved relative to that in absence of inhibitor by varying the concentration of the inhibitor at a given concentration of other substrates pyruvate 0.5 mM and 0.4 mM L-aspartate-4-semialdehyde), in a coupled assay with recombinant dihydrodipicolinate reductase) [Mycobacterium tuberculosis]; carboxycarbonyl-benzoic acid (maximal inhibition of 22% (highest inhibition achieved relative to that in absence of inhibitor by varying the concentration of the inhibitor at a given concentration of other substrates pyruvate 0.5 mM and 0.4 mM L-aspartate-4-semialdehyde), in a coupled assay with recombinant dihydrodipicolinate reductase) [Mycobacterium tuberculosis]; ethyl 4-((2-amino-2-oxoethyl)sulfinyl)butanoate (maximal inhibition of 31% (highest inhibition achieved relative to that in absence of inhibitor by varying the concentration of the inhibitor at a given concentration of other substrates pyruvate 0.5 mM and 0.4 mM L-aspartate-4-semialdehyde), in a coupled assay with recombinant dihydrodipicolinate reductase) [Mycobacterium tuberculosis]
Inhibitors (-): ethyl 4-((2-amino-2-oxoethyl)sulfonyl)butanoate (maximal inhibition of 12% (highest inhibition achieved relative to that in absence of inhibitor by varying the concentration of the inhibitor at a given concentration of other substrates pyruvate 0.5 mM and 0.4 mM L-aspartate-4-semialdehyde), in a coupled assay with recombinant dihydrodipicolinate reductase) [Mycobacterium tuberculosis]; ethyl 4-((2-amino-2-oxoethyl)thio)butanoate (maximal inhibition of 21% (highest inhibition achieved relative to that in absence of inhibitor by varying the concentration of the inhibitor at a given concentration of other substrates pyruvate 0.5 mM and 0.4 mM L-aspartate-4-semialdehyde), in a coupled assay with recombinant dihydrodipicolinate reductase) [Mycobacterium tuberculosis]; ethyl 5-(carbamoylsulfanyl)pentanoate (maximal inhibition of 34% (highest inhibition achieved relative to that in absence of inhibitor by varying the concentration of the inhibitor at a given concentration of other substrates pyruvate 0.5 mM and 0.4 mM L-aspartate-4-semialdehyde), in a coupled assay with recombinant dihydrodipicolinate reductase) [Mycobacterium tuberculosis]; ethyl [(4-amino-4-oxobutyl)(methyl)amino](oxo)acetate (maximal inhibition of 35% (highest inhibition achieved relative to that in absence of inhibitor by varying the concentration of the inhibitor at a given concentration of other substrates pyruvate 0.5 mM and 0.4 mM L-aspartate-4-semialdehyde), in a coupled assay with recombinant dihydrodipicolinate reductase) [Mycobacterium tuberculosis]; heptanedioic acid (maximal inhibition of 10% (highest inhibition achieved relative to that in absence of inhibitor by varying the concentration of the inhibitor at a given concentration of other substrates pyruvate 0.5 mM and 0.4 mM L-aspartate-4-semialdehyde), in a coupled assay with recombinant dihydrodipicolinate reductase) [Mycobacterium tuberculosis]; hydroxy[4-(methoxycarbonyl)phenyl]acetic acid (maximal inhibition of 35% (highest inhibition achieved relative to that in absence of inhibitor by varying the concentration of the inhibitor at a given concentration of other substrates pyruvate 0.5 mM and 0.4 mM L-aspartate-4-semialdehyde), in a coupled assay with recombinant dihydrodipicolinate reductase) [Mycobacterium tuberculosis]; methoxycarbonyl-phenyloxoacetic acid (maximal inhibition of 29% (highest inhibition achieved relative to that in absence of inhibitor by varying the concentration of the inhibitor at a given concentration of other substrates pyruvate 0.5 mM and 0.4 mM L-aspartate-4-semialdehyde), in a coupled assay with recombinant dihydrodipicolinate reductase) [Mycobacterium tuberculosis]; methyl 3-oxohexanoate (maximal inhibition of 5% (highest inhibition achieved relative to that in absence of inhibitor by varying the concentration of the inhibitor at a given concentration of other substrates pyruvate 0.5 mM and 0.4 mM L-aspartate-4-semialdehyde), in a coupled assay with recombinant dihydrodipicolinate reductase) [Mycobacterium tuberculosis]; methyl 4-(2,4,5-trioxoimidazolidin-1-yl)butanoate (maximal inhibition of 38% (highest inhibition achieved relative to that in absence of inhibitor by varying the concentration of the inhibitor at a given concentration of other substrates pyruvate 0.5 mM and 0.4 mM L-aspartate-4-semialdehyde), in a coupled assay with recombinant dihydrodipicolinate reductase) [Mycobacterium tuberculosis]; methyl 4-[(2-ethoxy-2-oxoethyl)(methyl)amino]butanoate (maximal inhibition of 42% (highest inhibition achieved relative to that in absence of inhibitor by varying the concentration of the inhibitor at a given concentration of other substrates pyruvate 0.5 mM and 0.4 mM L-aspartate-4-semialdehyde), in a coupled assay with recombinant dihydrodipicolinate reductase) [Mycobacterium tuberculosis]; methyl 4-[amino(oxo)acetyl]benzoate (maximal inhibition of 35% (highest inhibition achieved relative to that in absence of inhibitor by varying the concentration of the inhibitor at a given concentration of other substrates pyruvate 0.5 mM and 0.4 mM L-aspartate-4-semialdehyde), in a coupled assay with recombinant dihydrodipicolinate reductase) [Mycobacterium tuberculosis]

Enzyme: EC 4.3.3.7: 4-hydroxy-tetrahydrodipicolinate synthase.
Skovpen 2013, Protein: gene dapA
Skovpen 2013, Names used: DHDPS; dihydrodipicolinate synthase
Boughton 2012a, Names used: DHDPS; dihydrodipicolinate synthase
Sridharan 2014, Protein: dapA (O67216) (gene dapA or Aq_1143)
Sridharan 2014, Names used: Aq_1143; DHDPS; dihydrodipicolinate synthase
Erzeel 2013, Protein: four isozymes, MtDHDPS, MtDHDPS2, MtDHDPS3, and MtDHDPS4 [Medicago truncatula, Medicago truncatula Jemalong 2HA]
Erzeel 2013, Names used: DHDPS [Medicago truncatula]; dihydrodipicolinate synthase [Medicago truncatula]
Atkinson 2013, Protein: D7U7T8 (gene dapA)
Atkinson 2013, Names used: DHDPS; dihydrodipicolinate synthase
Reboul 2012, Protein: a methicillin-resistant strain [Staphylococcus aureus]
Reboul 2012, Names used: DHDPS [Staphylococcus aureus, Escherichia coli]; dihydrodipicolinate synthase [Staphylococcus aureus, Escherichia coli]
Boughton 2012b, Protein: dapA (P0A6L2)
Boughton 2012b, Names used: DHDPS; dihydrodipicolinate synthase
Atkinson 2014, Protein: dapA (A9CFV4), dapA (A9CGZ4), dapA (A9CHR2), dapA (A9CL94), dapA (A9CL97), dapA (Q7CU96), dapA (Q7D0E8), dapA (Q7D313), dapA (Q7D3Z9), dapA (Q8UGL3) (dapA (A9CFV4): dapA10; gene dapA10; dapA (A9CGZ4): dapA8; gene dapA8; dapA (A9CHR2): dapA5; gene dapA5; dapA (A9CL94): dapA2; genes dapA2; dapA (A9CL97): dapA3; gene dapA3; dapA (Q7CU96): dapA9; gene dapA9; dapA (Q7D0E8): dapA6; gene dapA6; dapA (Q7D313): dapA1; gene dapA1; dapA (Q7D3Z9): dapA4; gene dapA4; dapA (Q8UGL3): dapA7; gene dapA7) [Agrobacterium tumefaciens, Agrobacterium tumefaciens C58 / ATCC 33970]
Atkinson 2014, Names used: DHDPS [Agrobacterium tumefaciens]; dihydrodipicolinate synthase [Agrobacterium tumefaciens]; HTPA synthase (UniProt) [Agrobacterium tumefaciens]
Shrivastava 2016, Protein: dapA (P9WP25) [Mycobacterium tuberculosis, Mycobacterium tuberculosis H37Rv]